L-ribose (cpd24606) in ModelSEED biochemistry

formula C5H10O5, charge 0, mass 150.0; SMILES OC[C@@H]1O[C@H](O)[C@@H](O)[C@H]1O; InChIKey HMFHBZSHGGEWLO-FCAWWPLPSA-N

Synonyms: beta-L-ribofuranse

MetaCyc CPD-6001

Formed in:
- H2O [inside] + ATP [inside] + L-ribose [outside] => ADP [inside] + Phosphate [inside] + H+ [inside] + L-ribose [inside] (rxn18422, EC 3.6.3.17)
- L-ribose [outside] <=> L-ribose [inside] (rxn29421)
- H+ [outside] + L-ribose [outside] <=> H+ [inside] + L-ribose [inside] (rxn29590)
- L-Ribulose <=> L-ribose (rxn57180)